Organism: Homo sapiens
Source: PhosphoSitePlus regulatory sites

Modified sites with a known effect (1):
- Y837 phosphorylation: LIFIEIAyKRHKDAR | domain CaM_bdg_C0 | function: molecular association, regulation | protein binding: CSK (induced) | note: Y837F mutation prevents the CSK-induced down-regulation of NMDAR1 activity | PMID 21113815

Protein: GRIN1 (glutamate ionotropic receptor NMDA type subunit 1)
Protein type: Channel, calcium; Channel, ligand-gated; Membrane protein, integral; Membrane protein, multi-pass
UniProt: Q05586
